8-epi-prostaglandin F2alpha
Homo sapiens, Comparative Toxicogenomics Database, MeSH C075750

Interactions in context:
- APP protein modified form results in increased abundance of 8-epi-prostaglandin F2alpha (PMID 22610977)
- [Lead co-treated with APP protein modified form] results in increased abundance of 8-epi-prostaglandin F2alpha (PMID 22610977)
- 1-((4-methylsulfonyl)phenyl)-3-trifluoromethyl-5-(4-fluorophenyl)pyrazole inhibits the reaction [IL1B results in increased chemical synthesis of 8-epi-prostaglandin F2alpha] (PMID 16529823)
- 6-hydroxy-2,5,7,8-tetramethylchroman-2-carboxylic acid inhibits the reaction [IL1B results in increased chemical synthesis of 8-epi-prostaglandin F2alpha] (PMID 16529823)
- Ascorbic Acid inhibits the reaction [IL1B results in increased chemical synthesis of 8-epi-prostaglandin F2alpha] (PMID 16529823)
- Ascorbic Acid promotes the reaction [Aspirin inhibits the reaction [IL1B results in increased chemical synthesis of 8-epi-prostaglandin F2alpha]] (PMID 16529823)
- Aspirin inhibits the reaction [IL1B results in increased chemical synthesis of 8-epi-prostaglandin F2alpha] (PMID 16529823)
- Dehydroascorbic Acid inhibits the reaction [IL1B results in increased chemical synthesis of 8-epi-prostaglandin F2alpha] (PMID 16529823)
- IL1B protein results in increased abundance of 8-epi-prostaglandin F2alpha (PMID 19751497)
- IL1B results in increased chemical synthesis of 8-epi-prostaglandin F2alpha (PMID 16529823)
- Indomethacin inhibits the reaction [IL1B results in increased chemical synthesis of 8-epi-prostaglandin F2alpha] (PMID 16529823)
- Resveratrol inhibits the reaction [IL1B protein results in increased abundance of 8-epi-prostaglandin F2alpha] (PMID 19751497)
- [L 745337 results in decreased activity of PTGS2 protein] which results in decreased chemical synthesis of 8-epi-prostaglandin F2alpha (PMID 8621535)
- [lipopolysaccharide, E. coli O26-B6 results in increased expression of PTGS2 protein] which results in increased chemical synthesis of 8-epi-prostaglandin F2alpha (PMID 8621535)
- [Tetradecanoylphorbol Acetate results in increased expression of PTGS2 protein] which results in increased chemical synthesis of 8-epi-prostaglandin F2alpha (PMID 8621535)
- 8-epi-prostaglandin F2alpha binds to and results in increased activity of TBXA2R protein (PMID 18158556)

Effects on cell and tissue processes:
- [[[Vehicle Emissions results in increased abundance of Air Pollutants] which results in increased abundance of Carbon Monoxide] which results in increased cellular response to oxidative stress] which results in increased abundance of 8-epi-prostaglandin F2alpha, in Lung (PMID 37141245)
- [[[Vehicle Emissions results in increased abundance of Air Pollutants] which results in increased abundance of Nitrogen Dioxide] which results in increased cellular response to oxidative stress] which results in increased abundance of 8-epi-prostaglandin F2alpha, in Lung (PMID 37141245)
- [[[Vehicle Emissions results in increased abundance of Air Pollutants] which results in increased abundance of Particulate Matter] which results in increased cellular response to oxidative stress] which results in increased abundance of 8-epi-prostaglandin F2alpha, in Lung (PMID 37141245)
- [[[Vehicle Emissions results in increased abundance of Air Pollutants] which results in increased abundance of Soot] which results in increased cellular response to oxidative stress] which results in increased abundance of 8-epi-prostaglandin F2alpha, in Lung (PMID 37141245)
- [NNMT protein affects lipid catabolic process] which results in decreased abundance of 8-epi-prostaglandin F2alpha, in Neurons, Cell Line, Tumor (PMID 31909875)
- [Asbestos, Crocidolite results in increased lipid oxidation] which results in increased abundance of 8-epi-prostaglandin F2alpha, in Epithelial Cells, Cells, Cultured (PMID 21257924)
- [Asbestos, Crocidolite results in increased lipid oxidation] which results in increased abundance of 8-epi-prostaglandin F2alpha, in Pleura, Epithelial Cells, Cell Line, Tumor (PMID 21257924)
- manganese protoporphyrin inhibits the reaction [[Asbestos, Crocidolite results in increased lipid oxidation] which results in increased abundance of 8-epi-prostaglandin F2alpha], in Epithelial Cells, Cells, Cultured (PMID 21257924)
- manganese protoporphyrin inhibits the reaction [[Asbestos, Crocidolite results in increased lipid oxidation] which results in increased abundance of 8-epi-prostaglandin F2alpha], in Pleura, Epithelial Cells, Cell Line, Tumor (PMID 21257924)
- manganese protoporphyrin inhibits the reaction [[Vitamin K 3 results in increased lipid oxidation] which results in increased abundance of 8-epi-prostaglandin F2alpha], in Epithelial Cells, Cells, Cultured (PMID 21257924)
- manganese protoporphyrin inhibits the reaction [[Vitamin K 3 results in increased lipid oxidation] which results in increased abundance of 8-epi-prostaglandin F2alpha], in Pleura, Epithelial Cells, Cell Line, Tumor (PMID 21257924)
- tempol inhibits the reaction [[Asbestos, Crocidolite results in increased lipid oxidation] which results in increased abundance of 8-epi-prostaglandin F2alpha], in Epithelial Cells, Cells, Cultured (PMID 21257924)
- tempol inhibits the reaction [[Asbestos, Crocidolite results in increased lipid oxidation] which results in increased abundance of 8-epi-prostaglandin F2alpha], in Pleura, Epithelial Cells, Cell Line, Tumor (PMID 21257924)
- tempol inhibits the reaction [[Vitamin K 3 results in increased lipid oxidation] which results in increased abundance of 8-epi-prostaglandin F2alpha], in Epithelial Cells, Cells, Cultured (PMID 21257924)
- tempol inhibits the reaction [[Vitamin K 3 results in increased lipid oxidation] which results in increased abundance of 8-epi-prostaglandin F2alpha], in Pleura, Epithelial Cells, Cell Line, Tumor (PMID 21257924)
- [Vitamin K 3 results in increased lipid oxidation] which results in increased abundance of 8-epi-prostaglandin F2alpha, in Epithelial Cells, Cells, Cultured (PMID 21257924)
- [Vitamin K 3 results in increased lipid oxidation] which results in increased abundance of 8-epi-prostaglandin F2alpha, in Pleura, Epithelial Cells, Cell Line, Tumor (PMID 21257924)
- [[[Vehicle Emissions results in increased abundance of Air Pollutants] which results in increased abundance of Carbon Monoxide] which results in increased membrane lipid catabolic process] which results in increased abundance of 8-epi-prostaglandin F2alpha, in Urine (PMID 34417545)
- [[[Vehicle Emissions results in increased abundance of Air Pollutants] which results in increased abundance of Carbon] which results in increased membrane lipid catabolic process] which results in increased abundance of 8-epi-prostaglandin F2alpha, in Urine (PMID 34417545)
- [[[Vehicle Emissions results in increased abundance of Air Pollutants] which results in increased abundance of Nitrogen Dioxide] which results in increased membrane lipid catabolic process] which results in increased abundance of 8-epi-prostaglandin F2alpha, in Urine (PMID 34417545)
- [[[Vehicle Emissions results in increased abundance of Air Pollutants] which results in increased abundance of Nitrogen Oxides] which results in increased membrane lipid catabolic process] which results in increased abundance of 8-epi-prostaglandin F2alpha, in Urine (PMID 34417545)
- [[[Vehicle Emissions results in increased abundance of Air Pollutants] which results in increased abundance of Particulate Matter] which results in increased membrane lipid catabolic process] which results in increased abundance of 8-epi-prostaglandin F2alpha, in Urine (PMID 34417545)
- [[[Vehicle Emissions results in increased abundance of Air Pollutants] which results in increased abundance of Polycyclic Aromatic Hydrocarbons] which results in increased membrane lipid catabolic process] which results in increased abundance of 8-epi-prostaglandin F2alpha, in Urine (PMID 34417545)
- [Antigens, Bacterial results in increased positive regulation of prostaglandin secretion] which results in increased secretion of 8-epi-prostaglandin F2alpha, in Placenta (PMID 30055667)
- [tetrabromobisphenol A results in increased positive regulation of prostaglandin secretion] which results in increased secretion of 8-epi-prostaglandin F2alpha, in Placenta (PMID 30055667)
- Ascorbic Acid inhibits the reaction [[Hydrogen Peroxide affects prostaglandin metabolic process] which results in increased abundance of 8-epi-prostaglandin F2alpha], in Fibroblasts, Cells, Cultured (PMID 28285367)
- [Hydrogen Peroxide affects prostaglandin metabolic process] which results in increased abundance of 8-epi-prostaglandin F2alpha, in Fibroblasts, Cells, Cultured (PMID 28285367)
- [[Endocrine Disruptors results in increased abundance of bisphenol A] which affects response to oxidative stress] which affects the abundance of 8-epi-prostaglandin F2alpha, in Urine (PMID 34619205)
- [[Endocrine Disruptors results in increased abundance of bisphenol F] which affects response to oxidative stress] which affects the abundance of 8-epi-prostaglandin F2alpha, in Urine (PMID 34619205)
- [[Endocrine Disruptors results in increased abundance of Triclosan] which affects response to oxidative stress] which affects the abundance of 8-epi-prostaglandin F2alpha, in Urine (PMID 34619205)
